MNXR167136: gibberellin A9 O-methyltransferase

Reaction: S-adenosyl-L-homocysteine + gibberellin A20 methyl ester = S-adenosyl-L-methionine + gibberellin A20
Mass and charge balanced.
EC numbers: 2.1.1.275 (gibberellin A9 O-methyltransferase)

The same reaction in each source database:
- Rhea 36123: gibberellin A20 + S-adenosyl-L-methionine = gibberellin A20 methyl ester + S-adenosyl-L-homocysteine
